Possible Homo sapiens genes, matched automatically to the figure's text: PTPN5, IMPACT

Caption: Possible pathway to understanding sociochemistry using machine learning (ML). The different steps denote past/present (Step 1 and 2) and proposed (Step 3) approaches to elucidate human social communication via smell. The steps are increasingly data-intense and complex and go from uni- to multidisciplinary research. Although there is no strict order, Step 1 and 2 can form initial building blocks for sociochemistry (Step 3), by testing psychological correspondence between senders and receivers in traditional ways (Step 1; chemical medium “remains” black box); and by decoding psychological/clinical information from the sender’s smell (Step 2; the receiver’s response and therefore the social chemosignal remains “black box”). Controlling for various factors (e.g., genotype, culture, gender, hygiene, diet) is recommended here to initially isolate the signal and/or its psychological effect. However, true chemical communication (e.g., of emotions like fear) involves (i) studying behavioral/physiological/brain response patterns in senders and receivers, while (ii) identifying the molecules that link two humans (i.e., the social (chemo)signal in human-human interaction), (iii) under ecologically valid conditions (i.e., including “noise” factors like dietary and hygiene habits) (Step 3), to eventually develop artificial intelligence-based sensors that could be applied in the real world for senders (e.g., diagnosis) and receivers (e.g., facilitating well-being by blocking the signals from entering the nose). This is an example of fear chemosignaling (vs. neutral), using faces obtained from the Radboud Faces Database ().
Paper: More Data, Please: Machine Learning to Advance the Multidisciplinary Science of Human Sociochemistry. Jasper H. B. de Groot, et al. Front Psychol. 2020;11:581701. PMC7642605, F1
Pathway figure: Possible pathway to understanding sociochemistry using machine learning (ML)
